Organism: Saccharomyces cerevisiae S288C
EC: 1.1.1.34
Location: Endoplasmic reticulum membrane; Multi-pass membrane protein
General function: Involved in hydroxymethylglutaryl-CoA reductase (NADPH) activity
Specific function: This transmembrane glycoprotein is involved in the control of cholesterol biosynthesis. It is the rate-limiting enzyme of the sterol biosynthesis

Reactions:
3-Hydroxy-3-methylglutaryl-CoA + NADPH => (R)-Mevalonic acid + NADP + Coenzyme A
NADP + (R)-Mevalonic acid + Coenzyme A <=> 3-Hydroxy-3-methylglutaryl-CoA + hydron + NADPH

Pathways:
Cholesterol biosynthesis and metabolism CE(10:0) (PW002545); Cholesterol biosynthesis and metabolism CE(12:0) (PW002548); Cholesterol biosynthesis and metabolism CE(14:0) (PW002544); Cholesterol biosynthesis and metabolism CE(16:0) (PW002550); Cholesterol biosynthesis and metabolism CE(18:0) (PW002551); Terpenoid backbone biosynthesis (ec00900)

Metabolites:
Coenzyme A; 22b-Hydroxycholesterol; NADPH; NADP; (R)-Mevalonic acid; 3-Hydroxy-3-methylglutaryl-CoA; hydron; (R)-Mevalonate

Gene Ontology:
Component: membrane part; intrinsic to membrane; integral to membrane; cell part
Function: hydroxymethylglutaryl-CoA reductase (NADPH) activity; binding; nucleotide binding; oxidoreductase activity; cofactor binding; oxidoreductase activity, acting on CH-OH group of donors; oxidoreductase activity, acting on the CH-OH group of donors, NAD or NADP as acceptor; catalytic activity; NADP or NADPH binding; coenzyme binding
Process: lipid metabolic process; cellular lipid metabolic process; cellular metabolic process; isoprenoid metabolic process; isoprenoid biosynthetic process; primary metabolic process; coenzyme A metabolic process; oxidation reduction; cofactor metabolic process; coenzyme metabolic process; metabolic process

References:
PMID 3065625, PMID 9169872, PMID 3526336, PMID 17330950, PMID 17563356, PMID 18407956

Protein: 3-hydroxy-3-methylglutaryl-coenzyme A reductase 1 (HMG1, YML075C, UniProt P12683); also called HMG-CoA reductase 1